Arabidopsis thaliana: enzymatic reactions outside pathways, EC 3.2

Source: AraCyc

Reactions:
- H2O + a thioglucoside <=> a thiol + a sugar (EC 3.2.1.147; 3.2.1.147-RXN)
   enzyme: thioglucosidase, encoded by TGG1 (AT5G26000.1); evidence: computational, experimental, PMID 15643972, 7766881
   enzyme: thioglucosidase, encoded by TGG2 (AT5G25980.2); evidence: author statement, experimental, PMID 16640593, 7766881
- 3'-ketolactose + H2O => 3-keto-β-D-galactose + D-glucopyranose (EC 3.2.1.23; KETOLACTOSE-RXN)
   enzyme: beta-galactosidase, encoded by AT2G16730.1, AT4G35010.1, AT5G56870.1, AT1G31740.1, AT5G20710.1; evidence: author statement, computational, PMID 15517348
   enzyme: beta-galactosidase, encoded by AT5G63800.1; evidence: computational, experimental, PMID 18165329
- a (1->4)-β-D-xylan oligosaccharide + n H2O => n β-D-xylopyranose (EC 3.2.1.37; 3.2.1.37-RXN)
   enzyme: xylan 1,4-β-xylosidase, encoded by AT5G09730.1, AT3G45940.1, AT1G02640.1, AT5G49360.1, AT3G19620.1, AT1G54130.1, AT1G78060.1; evidence: computational
   enzyme: xylan 1,4-beta-xylosidase, encoded by AT3G62710.1, AT5G47000.1, AT5G10560.1; evidence: author statement, PMID 15517348
   enzyme: xylan 1,4-beta-xylosidase, encoded by AT5G64570.1, AT3G14050.1, AT3G10740.1; evidence: experimental, PMID 15181203
   enzyme: 1,4-β-xylosidase, encoded by AT3G10740.2; evidence: computational
   enzyme: xylan 1,4-beta-xylosidase, encoded by AT1G68560.1; evidence: experimental, PMID 11402218
- a sialyloligosaccharide + H2O => an oligosaccharide + N-acetylneuraminate (EC 3.2.1.18; 3.2.1.18-RXN)
   enzyme: exo-α-sialidase, encoded by AT5G58210.1, AT4G22485.1; evidence: computational
- a pectate + H2O => D-galactopyranuronate + a pectate (EC 3.2.1.67; GALACTURAN-14-ALPHA-GALACTURONIDASE-RXN)
   enzyme: galacturan 1,4-α-galacturonidase, encoded by AT1G43090.1, AT3G06770.5, AT2G33160.1, AT3G42950.1, AT2G23900.1, AT2G26620.1, AT3G16850.1, AT5G49215.1, AT3G61490.4, AT1G43100.1, AT4G23820.1, AT3G07850.1, AT1G02790.1, AT3G48950.1, AT4G33440.1, AT4G13760.1, AT1G19170.1, AT1G17150.1, AT5G41870.1, AT2G15450.1, AT4G23500.1, AT2G15460.1, AT1G78400.1, AT3G14040.1, AT1G43080.1, AT4G18180.1, AT2G40310.1, AT3G62110.1, AT2G15470.1; evidence: computational
- S-adenosyl-L-homocysteine + H2O <=> S-ribosyl-L-homocysteine + adenine (EC 3.2.2.9; ADENOSYLHOMOCYSTEINE-NUCLEOSIDASE-RXN)
   enzyme: adenosylhomocysteine nucleosidase, encoded by AT4G28940.1, AT4G24340.1, AT4G24350.1; evidence: computational
   enzyme: methylthioadenosine nucleosidase, encoded by AT4G34840.1
   enzyme: catalytic, encoded by AT4G38800.1
- neo-λ-carrahexaose + H2O => neo-λ-carratetraose + neo-λ-carrabiose (EC 3.2.1.162; RXN-12428)
   enzyme: λ-carrageenase, encoded by AT3G09090.1; evidence: computational
- Glc3Man9GlcNAc2 + H2O => Glc2Man9GlcNAc2 + D-glucopyranose (EC 3.2.1.106; 3.2.1.106-RXN)
   enzyme: mannosyl-oligosaccharide glucosidase, encoded by AT1G67490.1, AT1G24320.1; evidence: computational
- an α-limit dextrin + n H2O => a debranched α-limit dextrin + n maltodextrin (EC 3.2.1.142; 3.2.1.142-RXN)
   enzyme: limit dextrinase, encoded by AT5G04360.1; evidence: computational
- a levan + n H2O => n fructooligosaccharide (EC 3.2.1.65; 3.2.1.65-RXN)
   enzyme: levanase, encoded by AT1G55120.1, AT5G11920.1; evidence: experimental
- a peptidoglycan + H2O => a N-acetylmuramoyl-pentapeptide-diphosphoundecaprenol + N-acetyl-D-glucosamine (EC 3.2.1.17; 3.2.1.17-RXN)
   enzyme: lysozyme, encoded by AT5G24090.1, AT3G23570.1; evidence: computational
- Man5GlcNAc3-[protein] + 2 H2O => Man3GlcNAc3-[protein] + 2 α-D-mannopyranose (EC 3.2.1.114; 3.2.1.114-RXN)
   enzyme: mannosyl-oligosaccharide 1,3-1,6-alpha-mannosidase, encoded by AT5G14950.1; located in Golgi apparatus; evidence: experimental, PMID 16460512
- an α(1,5)-L-arabinan + n H2O => n α-L-arabinofuranose (EC 3.2.1.55; 3.2.1.55-RXN)
   enzyme: alpha-N-arabinofuranosidase, encoded by AT3G14050.1; evidence: experimental, PMID 15181203
   enzyme: α-N-arabinofuranosidase, encoded by AT1G54130.1, AT5G26120.1, AT5G09700.1, AT4G09440.1, AT5G37920.1, AT5G37420.1, AT5G37460.1, AT1G66110.1, AT1G66000.1, AT3G10740.1, AT3G45940.1, AT2G03010.1, AT5G37650.1, AT1G66060.1, AT4G16530.1, AT5G37430.1, AT5G09730.1; evidence: computational
   enzyme: αN-arabinofuranosidase, encoded by AT3G10740.2, AT5G37410.2, AT5G37400.2, AT5G37470.2; evidence: computational
   enzyme: alpha-N-arabinofuranosidase, encoded by AT5G49360.1; evidence: experimental, PMID 19458117
   enzyme: alpha-N-arabinofuranosidase//xylan 1,4-beta-xylosidase, encoded by AT1G68560.1; evidence: experimental, PMID 11402218, 15181203
- a 1,3-α-D-glucan + H2O => a 1,3-α-D-glucan + D-glucopyranose (EC 3.2.1.84; 3.2.1.84-RXN)
   enzyme: Glucan 1,3-alpha-glucosidase, encoded by AT5G63840.2; evidence: computational
- β-L-arabinofuranosyl-(1→2)-β-L-arabinofuranose + H2O => 2 β-L-arabinofuranose (EC 3.2.1.185; RXN-14089)
   enzyme: β-L-arabinofuranosidase, encoded by AT5G12960.1, AT5G12950.1; evidence: computational
- a 1,4-α-D-glucan + n H2O => n 1,4-α-D-glucan (EC 3.2.1.1; ALPHA-AMYL-RXN)
   enzyme: alpha-amylase, encoded by AT1G69830.1; evidence: computational, experimental, PMID 15637061
   enzyme: α-amylase, encoded by AT1G76130.1; evidence: computational
   enzyme: alpha-amylase, encoded by AT4G25000.1; evidence: computational, experimental, PMID 17324226
- H2O + α-L-fucoside => L-fucopyranose + an alcohol (EC 3.2.1.51; ALPHA-L-FUCOSIDASE-RXN)
   enzyme: α-fucosidase, encoded by FXG1 (AT1G67830.1), FUC1 (AT2G28100.1); evidence: experimental, PMID 11788770
   enzyme: α-L-fucosidase, encoded by AT1G56670.1, AT3G27950.1, AT3G62280.1, AT1G09390.1, AT1G54790.2, AT4G34260.1, AT3G05180.1, AT5G14450.1, AT4G01130.1, AT3G26430.1; evidence: computational
- xylan + n H2O => n α-D-xylopyranose (EC 3.2.1.177; RXN0-5001)
   enzyme: α-D-xyloside xylohydrolase, encoded by AT3G45940.1, AT1G68560.1; evidence: computational
- sucrose 6G-phosphate + H2O => β-D-glucose 6-phosphate + β-D-fructofuranose (EC 3.2.1; 3.2.1.26-RXN)
   enzyme: beta-fructofuranosidase, encoded by AT3G13790.1; evidence: experimental, PMID 16339783
- α-D-Kdo-(2→4)-α-D-Kdo-(2→6)-lipid A + H2O <=> 3-deoxy-α-D-manno-octulosonate + Kdo-lipid A (EC 3.2.1; RXN-11916)
   enzyme: 3-deoxy-D-manno-octulosonate hydrolase, encoded by AT5G57700.3; evidence: computational
- H2O + a β-D-glucuronoside => D-glucopyranuronate + an alcohol (EC 3.2.1.31; BETA-GLUCURONID-RXN)
   enzyme: β-glucuronidase, encoded by AT5G61250.1; evidence: computational
   enzyme: beta-glucuronidase, encoded by AT5G07830.1, AT5G34940.2; evidence: computational, PMID 17498920
- 1-kestotriose + H2O => D-fructofuranose + sucrose (EC 3.2.1.80; RXN-1841)
   enzyme: fructan β-fructosidase, encoded by AT1G55120.1, AT5G11920.1; evidence: computational
- a β-D-galactoside + H2O => a non galactosylated galactose acceptor + D-galactopyranose (EC 3.2.1.23; 3.2.1.23-RXN)
   enzyme: β-galactosidase, encoded by AT3G53080.1, AT4G26140.7, AT2G04060.1, AT3G52840.2, AT1G77410.3, AT3G53065.1, AT3G53070.1, AT4G38590.2, AT3G13750.1, AT1G72990.1, AT3G53050.1, AT4G36360.1, AT2G04062.1, AT5G63810.1, AT1G45130.1, AT2G32810.1, AT3G53075.2, AT3G54440.3, AT2G28470.1; evidence: computational
   enzyme: beta-galactosidase, encoded by AT5G56870.1, AT2G16730.1, AT1G31740.1, AT4G35010.1, AT5G20710.1; evidence: author statement, computational, PMID 15517348
   enzyme: beta-galactosidase, encoded by AT5G63800.1; evidence: computational, experimental, PMID 18165329
- 6-amino-6-deoxyfutalosine + H2O => dehypoxanthine futalosine + adenine (EC 3.2.2.30; RXN-12346)
   enzyme: AT4G24350.1, encoded by AT4G24350.1; evidence: computational
- a xyloglucan + n H2O => n xyloglucan oligosaccharide (EC 3.2.1.151; 3.2.1.151-RXN)
   enzyme: xyloglucan-specific endo-β-1,4-glucanase, encoded by AT1G10550.1, AT3G23730.1, AT3G25050.1, AT4G14130.1, AT4G37800.1, AT2G14620.1, AT5G65730.1; evidence: computational
- lichenan + n H2O => n short glucan (EC 3.2.1.73; 3.2.1.73-RXN)
   enzyme: licheninase, encoded by AT5G20390.1, AT5G20330.1; evidence: computational
- H2O + a 1,4-α-D-glucan => a 1,4-α-D-glucan + D-glucopyranose (EC 3.2.1.20; MALTODEXGLUCOSID-RXN)
   enzyme: maltodextrin glucosidase, encoded by AT3G23640.3; evidence: computational
   enzyme: α-glucosidase, encoded by AT5G11720.1, AT1G24320.1; evidence: computational
   enzyme: alpha-glucosidase, encoded by AT1G67490.1; evidence: author statement, experimental, PMID 11901167
- a β-D glucoside + H2O => a non glucosylated D-glucose acceptor + D-glucopyranose (EC 3.2.1.21; 3.2.1.21-RXN)
   enzyme: β-glucosidase, encoded by AT3G60140.1, AT1G02850.4, AT3G60130.1, AT3G03640.1, AT2G44450.1, AT4G27830.1, AT5G48175.1, AT3G21370.1, AT5G42260.1, AT5G36890.1, AT1G60090.1, PEN2 (AT2G44490.1), AT2G44460.1, AT2G44470.3, AT1G26560.1, AT5G24550.1, AT4G27820.1, AT1G45191.1, AT4G22100.1, AT1G66270.1, AT1G60270.1, AT3G60120.1, AT1G51490.1, AT5G16580.1, AT5G28510.1, AT3G18070.1, AT2G25630.1, AT2G32860.2, AT3G62740.1, TGG4 (AT1G47600.1), AT1G66280.1, AT1G61810.3, AT5G24540.1, AT1G60260.1, TGG5 (AT1G51470.1), AT1G75940.1, AT5G54570.1, AT5G44640.1; evidence: computational
   enzyme: β-D-glucoside glucohydrolase, encoded by TGG1 (AT5G26000.1), BGLU44 (AT3G18080.1), AT4G21760.2, AT2G44480.3, AT3G62750.2; evidence: computational
   enzyme: beta-glucosidase, encoded by AT3G06510.2; evidence: experimental, PMID 15258268
   enzyme: β-glucosidase, encoded by AT1G61820.1; evidence: computational, experimental, PMID 16814332
   enzyme: beta-glucosidase, encoded by AT3G09260.1; located in endoplasmic reticulum; evidence: author statement, experimental, PMID 18467340, 12581307
- a maltooligosyl-trehalose + H2O <=> a maltodextrin + α,α-trehalose (EC 3.2.1.141; 3.2.1.141-RXN)
   enzyme: alpha-amylase, encoded by AT4G25000.1; evidence: computational, experimental, PMID 17324226
   enzyme: 4-α-D-{(14)-α-D-glucano}trehalose trehalohydrolase, encoded by AT1G76130.1; evidence: computational
   enzyme: alpha-amylase, encoded by AT1G69830.1; evidence: computational, experimental, PMID 15637061
- H2O + methyl-2-α-L-fucopyranosyl-β-D-galactoside => L-fucopyranose + methyl-β-D-galactoside (EC 3.2.1.63; 12-ALPHA-L-FUCOSIDASE-RXN)
   enzyme: 1,2-alpha-L-fucosidase, encoded by AT4G34260.1; evidence: experimental, PMID 18495185
- an inulin + H2O => a fructooligosaccharide + D-fructofuranose (EC 3.2.1.7; 3.2.1.7-RXN)
   enzyme: inulinase, encoded by AT5G11920.1; evidence: experimental
- starch + H2O => maltose + glucose (EC 3.2.1.1; 3.2.1.1-RXN)
   enzyme: α-amylase, encoded by AT1G69830.1, AT1G76130.1, AT4G25000.1; evidence: computational
- a thioglucoside + H2O => a sugar + a thiol (EC 3.2.1.147; RXN-9946)
   enzyme: Thioglucosidase, encoded by TGG2 (AT5G25980.2), TGG1 (AT5G26000.1); evidence: computational
   enzyme: thioglucosidase, encoded by TGG4 (AT1G47600.1), TGG5 (AT1G51470.1), AT5G48375.1, AT1G51490.1; evidence: computational
- a β-(1,4)-D-mannan + H2O => 2 β-(1,4)-mannan oligosaccharide (EC 3.2.1.78; 3.2.1.78-RXN)
   enzyme: mannan endo-1,4-β-mannosidase, encoded by AT3G10890.1, AT5G01930.1, AT4G28320.1, AT2G20680.1, AT5G66460.1, AT1G29520.1, AT3G30540.1, AT3G10900.1; evidence: computational
   enzyme: mannanase, encoded by AT1G02310.2; evidence: computational
- β-D-cellobiose + H2O => 2 D-glucopyranose (EC 3.2.1.21; RXN-10773)
   enzyme: cellobiose glucosidase, encoded by BGLU44 (AT3G18080.1); evidence: experimental, PMID 15604686
- a 1-6-α-D-glucan + H2O => maltose + a 1-6-α-D-glucan (EC 3.2.1.68; 3.2.1.68-RXN)
   enzyme: isoamylase, encoded by AT2G39930.1; evidence: experimental, PMID 15743447
   enzyme: isoamylase, encoded by ISA3 (AT4G09020.1); evidence: experimental, PMID 18815382
   enzyme: isoamylase, encoded by AT1G03310.1; evidence: computational
- a pectate + H2O => a pectate + α-D,α-D-digalacturonate (EC 3.2.1.82; 3.2.1.82-RXN)
   enzyme: exo-poly-α-galacturonosidase, encoded by AT3G57790.1; evidence: computational
- a (mannosyl)9-(N-acetylglucosaminyl)2 + H2O => a (mannosyl)8-(N-acetylglucosaminyl)2 + D-mannose (EC 3.2.1.113; 3.2.1.113-RXN)
   enzyme: mannosyl-oligosaccharide 1,2-α-mannosidase, encoded by AT1G51590.1, AT3G21160.1, AT1G05820.1; evidence: computational
   enzyme: Mannosyl-oligosaccharide 1,2-alpha-mannosidase, encoded by AT1G30000.2; evidence: computational
- a α-D-mannosyl-(1->6)-β-D-mannosyl-(1->4)-N-acetyl-β-D-glucosaminyl-(1->4)-N-acetyl-β-D-glucosaminyl-[glycoprotein] + H2O => an N-acetyl-β-D-glucosaminyl-(1->4)-N-acetyl-β-D-glucosaminyl-[glycoprotein] + α1,6-D mannobiose (EC 3.2.1.152; 3.2.1.152-RXN)
   enzyme: mannosylglycoprotein endo-β-mannosidase, encoded by AT1G09010.1; evidence: computational
- a 1,3-β-D-glucan + H2O => α-D-glucopyranose + a 1,3-β-D-glucan (EC 3.2.1.58; 3.2.1.58-RXN)
   enzyme: glucan 1,3-β-glucosidase, encoded by AT5G04885.2, AT3G47000.1, AT3G47050.1, AT5G20940.1, AT3G47010.1, AT3G47040.2, AT5G20950.3; evidence: computational
   enzyme: glucan 1,3-beta-glucosidase, encoded by AT5G20340.1; evidence: author statement, PMID 10092183
   enzyme: hydrolase, hydrolyzing O-glycosyl compounds, encoded by AT3G62710.1
- 4-methylumbelliferyl glucoside + H2O => 4-methylumbelliferone + D-glucopyranose (EC 3.2.1.21; RXN-10769)
   enzyme: β-glucosidase, encoded by AT1G66280.1, AT5G48175.1, AT5G28510.1, AT1G66270.1; evidence: computational
   enzyme: 4-methylumbelliferyl-beta-D-glucopyranoside beta-glucosidase, encoded by BGLU44 (AT3G18080.1); evidence: experimental, PMID 15604686
   enzyme: β-glucosidase, encoded by AT3G09260.1; located in endoplasmic reticulum; evidence: computational
- a β-D-fructofuranoside + H2O => β-D-fructofuranose + a glycoside (EC 3.2.1.26; RXN-9985)
   enzyme: alkaline/neutral invertase, encoded by CINV1 (AT1G35580.1); located in cytosol, nucleus, membrane
   enzyme: β-fructofuranosidase, encoded by AT1G12240.1, AT1G62660.1, AT4G34860.1, AT1G22650.1; evidence: computational
   enzyme: cell wall invertase, encoded by cwINV4 (AT2G36190.1); located in cell wall (sensu Viridiplantae)
   enzyme: neutral/alkaline invertase, encoded by CINV2 (AT4G09510.1)
   enzyme: Beta-fructofuranosidase, encoded by AT1G72000.1, AT3G52600.1, AT3G13784.2; evidence: computational
   enzyme: beta-fructofuranosidase, encoded by AT3G13790.1
- a glycogen + n H2O => n maltodextrin (EC 3.2.1.68; RXN-4301)
   enzyme: isoamylase, encoded by AT2G39930.1; evidence: experimental, PMID 15743447
- an oligosaccharide with β-1,3-linked-galactose + H2O => an oligosaccharide with β-1,3-linked-galactose + D-galactopyranose (EC 3.2.1.145; 3.2.1.145-RXN)
   enzyme: Galactan 1,3-beta-galactosidase, encoded by AT5G67540.3; evidence: computational
   enzyme: galactan 1,3-β-galactosidase, encoded by AT3G49880.1; evidence: computational
- a pyrimidine nucleoside + H2O + H+ => a pyrimidine base + D-ribofuranose (EC 3.2.2.8; RIBOSYLPYRIMIDINE-NUCLEOSIDASE-RXN)
   enzyme: ribosylpyrimidine nucleosidase, encoded by URH1 (AT2G36310.1); evidence: computational
- a levan + H2O => D-fructofuranose + a levan (EC 3.2.1.154; 3.2.1.154-RXN)
   enzyme: levanase, encoded by AT5G11920.1, AT1G55120.1; evidence: experimental
- an N-acetyl-β-D-hexosaminide + H2O => an N-acetyl-β-D-hexosamine + an alcohol (EC 3.2.1.52; 3.2.1.52-RXN)
   enzyme: beta-N-acetylhexosaminidase, encoded by AT1G65590.1; evidence: computational, experimental, PMID 17644627
   enzyme: beta-N-acetylhexosaminidase, encoded by AT3G55260.1, AT1G05590.1; evidence: experimental, PMID 17644627
- a long-linear α-D-glucan + n H2O => a linear malto-oligosaccharide (EC 3.2.1; RXN-1825)
   enzyme: alpha-amylase, encoded by AT4G25000.1; evidence: computational, experimental, PMID 17324226
   enzyme: alpha-amylase, encoded by AT1G76130.1; evidence: computational
   enzyme: alpha-amylase, encoded by AT1G69830.1; evidence: computational, experimental, PMID 15637061
- a chitodextrin + n H2O => n+1 N,N'-diacetylchitobiose (EC 3.2.1; RXN-12309)
   enzyme: hydrolase, hydrolyzing O-glycosyl compounds, encoded by AT4G19720.1, AT4G19760.1, AT4G19730.1, AT4G19820.1, AT4G19750.1, AT4G19800.1; evidence: computational
   enzyme: exochitinase, encoded by ChiC (AT4G19810.1); evidence: experimental, PMID 21390509
- cellulose + H2O => 2 cellodextrin (EC 3.2.1.4; RXN-2043)
   enzyme: cellulase, encoded by AT2G32990.1, AT4G23560.1, AT5G16700.1, AT4G24260.1, AT1G02800.1, AT1G71380.1, AT1G75680.1, AT2G44540.1, AT1G65610.1, AT1G13130.1, AT4G39000.1, AT4G09740.1, AT4G39010.1, AT1G19940.1, AT1G70710.1, AT4G11050.1, AT3G43860.1, AT2G44560.1, AT1G48930.1, AT1G64390.1, AT1G23210.1, AT1G22880.1, AT4G02290.1, AT5G17500.1, AT2G44550.1, AT2G44570.1, AT3G42155.1; evidence: computational
   enzyme: cellulase, encoded by AT3G57260.1; evidence: author statement, PMID 9881167
   enzyme: endo-1,4-D-glucanase, encoded by AT3G42153.1, AT3G26130.2, AT3G26140.3, AT4G38990.2; evidence: computational
   enzyme: 1,4-β-D-glucan 4-glucanohydrolase, encoded by KOR (AT5G49720.1); evidence: experimental, PMID 11266576
   enzyme: cellulase, encoded by AT3G57240.1; evidence: author statement, PMID 1824335
   enzyme: cellulase, encoded by AT1G02800.1; evidence: author statement, PMID 10074717
- a large-branched glucan + n H2O => n+1 long-linear α-D-glucan (EC 3.2.1.41; RXN-1824)
   enzyme: pullulanase, encoded by AT5G04360.1; evidence: experimental, PMID 18815382
   enzyme: alpha-1,6-glucanohydrolase, gene not recorded (protein debranching enzyme); located in chloroplast; evidence: experimental
- an α-D-galactoside + H2O => α-D-galactose + a non galactosylated galactose acceptor (EC 3.2.1.22; RXN-12088)
   enzyme: α-galactosidase, encoded by AT5G08370.1, AT3G56310.1, AT3G26380.1, AT5G08380.1; evidence: computational
- pullulan + n H2O => n+1 maltotriose (EC 3.2.1.41; RXN-12302)
   enzyme: pullulanase, encoded by AT5G04360.1; evidence: computational
- lactose + H2O => β-D-galactose + D-glucopyranose (EC 3.2.1.108; BETAGALACTOSID-RXN)
   enzyme: beta-galactosidase, encoded by AT5G63800.1; evidence: computational, experimental, PMID 18165329
- a 1,4-α-D-glucan + H2O => a 1,4-α-D-glucan + β-maltose (EC 3.2.1.2; RXN-1827)
   enzyme: beta-amylase, encoded by AT5G45300.3; evidence: computational
   enzyme: β-amylase, encoded by BAM9 (AT5G18670.1), AT2G32290.1, AT2G45880.1; evidence: computational
   enzyme: beta-amylase, encoded by BAM5 (AT4G15210.1); evidence: computational, experimental, PMID 7716246
   enzyme: 1,4-a-D-glucan maltohydrolase, encoded by BAM3 (AT4G17090.1); located in chloroplast stroma; evidence: experimental, PMID 18390594, 10652124
   enzyme: beta-amylase, encoded by BAM1 (AT3G23920.1), BAM2 (AT4G00490.1); evidence: computational, experimental, PMID 18390594
- an N-acetyl-α-D-glucosaminide + H2O => N-acetyl-α-D-glucosamine + a non glycosylated sugar acceptor (EC 3.2.1.50; 3.2.1.50-RXN)
   enzyme: α-N-acetylglucosaminidase, encoded by AT5G13690.1; evidence: computational
- a glycopeptide-D-mannosyl-N4-(N-acetyl-D-glucosaminyl)2-asparagine + H2O => N-acetyl-D-glucosamine-asparagine + a glycopeptide-D-mannosyl-N4-N-acetyl-D-glucosamine (EC 3.2.1.96; 3.2.1.96-RXN)
   enzyme: mannosyl-glycoprotein endo-β-N-acetylglucosaminidase, encoded by AT5G05460.1; evidence: computational
   enzyme: Mannosyl-glycoprotein endo-beta-N-acetylglucosaminidase, encoded by AT3G11040.3; evidence: computational
- a (1→4)-β-D-xylan + n H2O => n (1->4)-β-D-xylan oligosaccharide (EC 3.2.1.8; 3.2.1.8-RXN)
   enzyme: endo-1,4-β-xylanase, encoded by AT4G33820.1, AT4G22495.1, AT1G58370.2, AT4G33810.2, AT4G33840.1, AT4G38300.1, AT1G65440.1, AT4G38650.1, AT1G10050.3, AT4G33860.1, AT4G33830.1, AT3G28980.1; evidence: computational
   enzyme: endo-1,4-beta-xylanase, encoded by AT2G14690.1, AT4G08160.1; evidence: computational, PMID 12154138
   enzyme: endo-1,4-beta-xylanase, encoded by AT1G58370.1; evidence: experimental, PMID 12154138
- baicalin + H2O => baicalein + D-glucopyranuronate (EC 3.2.1.167; RXN-11760)
   enzyme: baicalin-β-D-glucuronidase, encoded by AT5G07830.1, AT5G61250.1, AT5G34940.2; evidence: computational
- a 1,4-α-D-glucan + n H2O => a 1,4-α-D-glucan + maltohexaose (EC 3.2.1.1; RXN0-5181)
   enzyme: alpha-amylase, encoded by AT4G25000.1; evidence: computational, experimental, PMID 17324226
   enzyme: alpha-amylase, encoded by AT1G69830.1; evidence: computational, experimental, PMID 15637061
   enzyme: α-amylase, encoded by AT1G76130.1; evidence: computational
- an α-D-mannoside + H2O => α-D-mannopyranose + a non glycosylated sugar acceptor (EC 3.2.1.24; 3.2.1.24-RXN)
   enzyme: α-mannosidase, encoded by AT5G66150.1, AT5G13980.1, AT3G26720.1, AT4G28025.1; evidence: computational
   enzyme: alpha-mannosidase, encoded by AT5G14950.1; located in Golgi apparatus; evidence: computational, experimental, PMID 16460512
- a fructan + H2O => β-D-fructofuranose + a fructan (EC 3.2.1.153; 3.2.1.80-RXN)
   enzyme: fructan β-(2,1)-fructosidase, encoded by AT1G55120.1; evidence: computational
   enzyme: fructan β-fructosidase, encoded by AT5G11920.1; evidence: computational
- starch + n H2O => a large-branched glucan (EC 3.2.1.1; RXN-1823)
   enzyme: alpha-amylase, encoded by AT4G25000.1; evidence: computational, experimental, PMID 17324226
   enzyme: α-amylase, encoded by AT1G76130.1; evidence: computational
   enzyme: alpha-amylase, encoded by AT1G69830.1; evidence: computational, experimental, PMID 15637061
- a β-D-glucosyl-N-acylsphingosine + H2O => a sphingosine ceramide + D-glucopyranose (EC 3.2.1.45; GLUCOSYLCERAMIDASE-RXN)
   enzyme: glucosylceramidase, encoded by AT1G33700.1, AT5G49900.1, AT3G24180.1, AT4G10060.1; evidence: computational
- an inulin + H2O => D-fructofuranose + an inulin (EC 3.2.1.153; 3.2.1.153-RXN)
   enzyme: inulinase, encoded by AT5G11920.1; evidence: experimental
- λ-carrageenan + n H2O => n neo-λ-carrahexaose + n neo-λ-carratetraose (EC 3.2.1.162; 3.2.1.162-RXN)
   enzyme: λ-carrageenase, encoded by AT3G09090.1; evidence: computational
- a 1,3-β-D-glucan + H2O => a 1,3-β-D-glucan + D-glucopyranose (EC 3.2.1.39; 3.2.1.39-RXN)
   enzyme: glucan endo-1,3-β-D-glucosidase, encoded by AT3G55430.1, AT2G43670.1, AT3G46570.1, AT1G18310.1, AT5G18220.1, AT4G16165.1, AT5G53600.1, AT5G42720.1, AT2G43660.2, AT2G30933.1, AT4G09090.1, AT3G23770.1, AT3G24330.1, AT1G66852.1, AT4G31140.1, AT2G05790.1, AT1G79480.1, AT5G24318.1, AT4G09467.1, AT1G33220.1, AT5G58480.1, AT1G30080.1, AT1G11820.2, AT4G09465.1, AT1G77790.1, AT4G18340.1, AT1G78520.1, AT4G14080.1, AT3G55780.1, AT2G42930.1, AT2G16230.1, AT4G17180.1, AT3G07320.1, AT1G32860.1, AT5G55180.2, AT1G77780.1, AT5G35740.1, AT5G56590.1, AT1G64760.1, AT4G16260.1, AT5G58090.1, AT3G28250.1, AT4G09464.1, AT3G13560.1, AT2G04910.1, AT4G34480.1, AT2G01630.1, AT3G15800.1, AT1G66250.1, AT3G57270.1, AT5G20870.1, AT3G04010.1, AT4G09462.1, AT5G20560.1, AT5G67460.1, AT2G26600.1, AT5G15870.1, AT2G27500.1, AT2G19440.1, AT1G09460.1, AT3G57260.1, AT2G39640.1, AT5G64790.1, AT3G61810.1; evidence: computational
   enzyme: Glucan endo-1,3-beta-D-glucosidase, encoded by AT4G26830.2, AT4G05430.3, AT2G29735.1, AT4G29360.2, AT3G57260.2, AT1G66870.2; evidence: computational
   enzyme: glucan 1,3-beta-glucosidase, encoded by AT5G20340.1
   enzyme: glucan endo-1,3-beta-D-glucosidase, encoded by AT5G42100.1; evidence: experimental, PMID 17270015
   enzyme: cellulase, encoded by AT3G57240.1
- H2O + scopolin => scopoletin + D-glucopyranose (EC 3.2.1.21; RXN-14179)
   enzyme: β-glucosidase, encoded by AT5G48175.1, AT1G66270.1, AT1G66280.1; evidence: computational
   enzyme: β-glucosidase, encoded by AT3G09260.1; located in endoplasmic reticulum; evidence: computational
